Relations of Homo sapiens FCAR in Comparative Toxicogenomics Database, through Pathway Commons
Pathway Commons computed the links between genes from records about chemicals. Many just mean that two genes share a chemical or a treatment in the cited papers.

FCAR has its expression controlled by AHR [PMID 21911031].
FCAR is affected by 3,3',4,4',5-pentachlorobiphenyl [PMID 23146750]; 3-methylcholanthrene [PMID 21911031]; 4,4'-sulfonyldiphenol [PMID 31601247]; CGP 52608 [PMID 28238834]; N(alpha)-methyl-L-tryptophan [PMID 31054353]; actinomycin D [PMID 21911031]; all-trans-retinoic acid [PMID 33167477]; benzo[a]pyrene [PMID 20064835, 21911031, 27901495]; cadmium atom [PMID 35301059]; cisplatin [PMID 27594783]; fipronil [PMID 27091632]; folic acid [PMID 21867686]; protein kinase inhibitor [PMID 28003376]; sulforaphane [PMID 26833863].
FCAR is in a complex with RORA.